A mathematical model

Component COMPUTE_DERIVATIVES_OF_LTYPE_CHANNEL_STATES
  alpha = 4 * 1.2 * 0.416 * exp(0.012 * (V - 35))
  beta = 4 * 0.45 * 0.049 * exp((-0.065) * (V - 22))
  alpha_prime = aL * alpha
  beta_prime = beta / bL
  gamma = 0.6 * 0.09233 * CaSS
  omega = 0.25 * 0.01
  C0_to_C1 = 4 * alpha
  C1_to_C2 = 3 * alpha
  C2_to_C3 = 2 * alpha
  C3_to_C4 = alpha
  CCa0_to_CCa1 = 4 * alpha_prime
  CCa1_to_CCa2 = 3 * alpha_prime
  CCa2_to_CCa3 = 2 * alpha_prime
  CCa3_to_CCa4 = alpha_prime
  C1_to_C0 = beta
  C2_to_C1 = 2 * beta
  C3_to_C2 = 3 * beta
  C4_to_C3 = 4 * beta
  CCa1_to_CCa0 = beta_prime
  CCa2_to_CCa1 = 2 * beta_prime
  CCa3_to_CCa2 = 3 * beta_prime
  CCa4_to_CCa3 = 4 * beta_prime
  C0_to_CCa0 = gamma
  C1_to_CCa1 = aL * C0_to_CCa0
  C2_to_CCa2 = aL * C1_to_CCa1
  C3_to_CCa3 = aL * C2_to_CCa2
  C4_to_CCa4 = aL * C3_to_CCa3
  CCa0_to_C0 = omega
  CCa1_to_C1 = CCa0_to_C0 / bL
  CCa2_to_C2 = CCa1_to_C1 / bL
  CCa3_to_C3 = CCa2_to_C2 / bL
  CCa4_to_C4 = CCa3_to_C3 / bL
  a1_C0 = (C0_to_C1 + C0_to_CCa0) * C0
  a2_C0 = C1_to_C0 * C1 + CCa0_to_C0 * CCa0
  d(C0)/dtime = a2_C0 - a1_C0
  a1_C1 = (C1_to_C0 + C1_to_C2 + C1_to_CCa1) * C1
  a2_C1 = C0_to_C1 * C0 + C2_to_C1 * C2 + CCa1_to_C1 * CCa1
  d(C1)/dtime = a2_C1 - a1_C1
  a1_C2 = (C2_to_C1 + C2_to_C3 + C2_to_CCa2) * C2
  a2_C2 = C1_to_C2 * C1 + C3_to_C2 * C3 + CCa2_to_C2 * CCa2
  d(C2)/dtime = a2_C2 - a1_C2
  a1_C3 = (C3_to_C2 + C3_to_C4 + C3_to_CCa3) * C3
  a2_C3 = C2_to_C3 * C2 + C4_to_C3 * C4 + CCa3_to_C3 * CCa3
  d(C3)/dtime = a2_C3 - a1_C3
  a1_C4 = (C4_to_C3 + fL + C4_to_CCa4) * C4
  a2_C4 = C3_to_C4 * C3 + gL * Open + CCa4_to_C4 * CCa4
  d(C4)/dtime = a2_C4 - a1_C4
  d(Open)/dtime = fL * C4 - gL * Open
  a1_Ca0 = (CCa0_to_CCa1 + CCa0_to_C0) * CCa0
  a2_Ca0 = CCa1_to_CCa0 * CCa1 + C0_to_CCa0 * C0
  d(CCa0)/dtime = a2_Ca0 - a1_Ca0
  a1_Ca1 = (CCa1_to_CCa0 + CCa1_to_CCa2 + CCa1_to_C1) * CCa1
  a2_Ca1 = CCa0_to_CCa1 * CCa0 + CCa2_to_CCa1 * CCa2 + C1_to_CCa1 * C1
  d(CCa1)/dtime = a2_Ca1 - a1_Ca1
  a1_Ca2 = (CCa2_to_CCa1 + CCa2_to_CCa3 + CCa2_to_C2) * CCa2
  a2_Ca2 = CCa1_to_CCa2 * CCa1 + CCa3_to_CCa2 * CCa3 + C2_to_CCa2 * C2
  d(CCa2)/dtime = a2_Ca2 - a1_Ca2
  a1_Ca3 = (CCa3_to_CCa2 + CCa3_to_CCa4 + CCa3_to_C3) * CCa3
  a2_Ca3 = CCa2_to_CCa3 * CCa2 + CCa4_to_CCa3 * CCa4 + C3_to_CCa3 * C3
  d(CCa3)/dtime = a2_Ca3 - a1_Ca3
  a1_Ca4 = (CCa4_to_CCa3 + CCa4_to_C4) * CCa4
  a2_Ca4 = CCa3_to_CCa4 * CCa3 + C4_to_CCa4 * C4
  d(CCa4)/dtime = a2_Ca4 - a1_Ca4
  a1_Cainf = 0.82
  yCa_inf = a1_Cainf / (1 + exp((V + 28.5) / 7.8)) + 1 - a1_Cainf
  tau_yCa = 1 / (0.00336336 / (0.5 + exp(V / (-5.539))) + 0.00779047 * exp(V / (-49.5104)))
  d(yCa)/dtime = (yCa_inf - yCa) / tau_yCa
Component COMPUTE_REVERSAL_POTENTIALS
  ENa = RT_over_F * ln(Nao / Nai)
  EK = RT_over_F * ln(Ko / Ki)
  a1 = Ko + 0.01833 * Nao
  a2 = Ki + 0.01833 * Nai
  EKs = RT_over_F * ln(a1 / a2)
  ECa = 0.5 * RT_over_F * ln(Cao / Cai)
Component COMPUTE_ICa_ICaK
  PK = Pscale * 4.574e-07
  PCa = Pscale * 0.0002469
  VF_over_RT = V / RT_over_F
  VFsq_over_RT = 1000 * Faraday * VF_over_RT
  a1_Ca = 0.001 * exp(2 * VF_over_RT) - Cao * 0.341
  a2_Ca = exp(2 * VF_over_RT) - 1
  ICamax = PCa * 4 * VFsq_over_RT * a1_Ca / a2_Ca
  ICa = ICamax * yCa * Open
  Icabar = {0 if ICamax >= 0; otherwise ICamax}
  PKprime = PK / (1 + Icabar / ICahalf)
  a1_K = Ki * exp(VF_over_RT) - Ko
  a2_K = exp(VF_over_RT) - 1
  ICaK = PKprime * Open * yCa * VFsq_over_RT * a1_K / a2_K
Component COMPUTE_CONCENTRATION_AND_VOLTAGE_DERIVATIVES
  RT_over_F = Rgas * Temp / Faraday
  C = Acap * 0.001
  a1 = C / (Vmyo * Faraday)
  a2 = C / (2 * VSS * Faraday)
  d(Nai)/dtime = (-(INa + INab + 3 * (INaCa + INaK) + IKv14_Na)) * a1
  d(Ki)/dtime = (-(IKr + IKs + IK1 + ICaK + i_Stim - 2 * INaK + IKv43 + IKv14_K)) * a1
  d(Cai)/dtime = beta_i * (Jxfer - Jup - Jtrpn - (ICab - 2 * INaCa + IpCa) * 0.5 * a1)
  d(CaSS)/dtime = beta_SS * (Jrel * VJSR / VSS - Jxfer * Vmyo / VSS - ICa * a2)
  d(CaJSR)/dtime = beta_JSR * (Jtr - Jrel)
  d(CaNSR)/dtime = Jup * Vmyo / VNSR - Jtr * VJSR / VNSR
  i_tot = INa + ICa + ICaK + IKr + IKs + IK1 + INaCa + INaK + Ito1 + IpCa + ICab + INab + i_Stim
  d(V)/dtime = -i_tot
Component INa
  FoverRT = 1 / RToverF
  KToverH = 1.381e-23 * TNa / 6.626e-31
  RTNa = Rgas * TNa
  RTNaF = Rgas * TNa / Faraday
  Temp_Scale = 1.38862
  alpha1 = Temp_Scale * KToverH * exp((-114007) / RTNa + 224.114 / Rgas + 0.286374 * V / RTNaF)
  beta1 = Temp_Scale * KToverH * exp((-272470) / RTNa + 708.146 / Rgas + (-2.28528) * V / RTNaF)
  gamma1 = Temp_Scale * KToverH * exp((-196337) / RTNa + 529.952 / Rgas + 2.78085 * V / RTNaF)
  Delta1 = Temp_Scale * KToverH * exp((-133690) / RTNa + 229.205 / Rgas + (-1.55804) * V / RTNaF)
  On = Temp_Scale * KToverH * exp((-62123.1) / RTNa + 39.295 / Rgas + 0.288816 * V / RTNaF)
  Of = Temp_Scale * KToverH * exp((-97657.8) / RTNa + 1.51 / Rgas + 0.0684862 * V / RTNaF)
  GammaGamma = Temp_Scale * KToverH * exp(116431 / RTNa + (-578.317) / Rgas + 0.764126 * V / RTNaF)
  DeltaDelta = Temp_Scale * KToverH * exp((-55700.7) / RTNa + (-130.639) / Rgas + (-3.64982) * V / RTNaF)
  epsilon = Temp_Scale * KToverH * exp((-85800.4) / RTNa + 70.078 / Rgas)
  omega_na = Temp_Scale * KToverH * exp((-121955) / RTNa + 225.175 / Rgas)
  rho = Temp_Scale * KToverH * exp((-147814) / RTNa + 338.915 / Rgas + 2.136 * V / RTNaF)
  mu = Temp_Scale * KToverH * exp((-121322) / RTNa + 193.265 / Rgas + (-1.7429) * V / RTNaF)
  Cn = Temp_Scale * KToverH * exp((-287913) / RTNa + 786.217 / Rgas)
  Cf = Temp_Scale * KToverH * exp((-59565.2) / RTNa + 0.00711 / Rgas)
  parameter_a = 1.40043
  k12 = 4 * alpha1
  k23 = 3 * alpha1
  k34 = 2 * alpha1
  k45 = alpha1
  k56 = gamma1
  k67 = epsilon
  k89 = k12 * parameter_a
  k910 = k23 * parameter_a
  k1011 = k34 * parameter_a
  k1112 = k45 * parameter_a
  k1213 = GammaGamma
  k57 = rho
  k21 = beta1
  k32 = 2 * beta1
  k43 = 3 * beta1
  k54 = 4 * beta1
  k65 = Delta1
  k76 = omega_na
  k98 = k21 / parameter_a
  k109 = k32 / parameter_a
  k1110 = k43 / parameter_a
  k1211 = k54 / parameter_a
  k1312 = DeltaDelta
  k75 = mu
  k81 = Cf
  k92 = k81 / parameter_a
  k103 = k92 / parameter_a
  k114 = k103 / parameter_a
  k125 = k114 / parameter_a
  k136 = Of
  k18 = Cn
  k29 = k18 * parameter_a
  k310 = k29 * parameter_a
  k411 = k310 * parameter_a
  k512 = k411 * parameter_a
  k613 = On
  d(na1)/dtime = (-(k18 + k12)) * na1 + k21 * na2 + k81 * na8
  d(na2)/dtime = k12 * na1 - (k21 + k23 + k29) * na2 + k32 * na3 + k92 * na9
  d(na3)/dtime = k23 * na2 - (k32 + k34 + k310) * na3 + k43 * na4 + k103 * na10
  d(na4)/dtime = k34 * na3 - (k43 + k45 + k411) * na4 + k54 * na5 + k114 * na11
  d(na5)/dtime = k45 * na4 - (k54 + k56 + k57 + k512) * na5 + k65 * na6 + k75 * na7 + k125 * na12
  d(na6)/dtime = k56 * na5 - (k65 + k67 + k613) * na6 + k76 * na7 + k136 * na13
  d(na7)/dtime = k57 * na5 + k67 * na6 - (k75 + k76) * na7
  d(na8)/dtime = k18 * na1 - (k81 + k89) * na8 + k98 * na9
  d(na9)/dtime = k29 * na2 + k89 * na8 - (k98 + k92 + k910) * na9 + k109 * na10
  d(na10)/dtime = k310 * na3 + k910 * na9 - (k1011 + k103 + k109) * na10 + k1110 * na11
  d(na11)/dtime = k411 * na4 + k1011 * na10 - (k1110 + k114 + k1112) * na11 + k1211 * na12
  d(na12)/dtime = k512 * na5 + k1112 * na11 - (k1211 + k125 + k1213) * na12 + k1312 * na13
  d(na13)/dtime = k613 * na6 + k1213 * na12 - (k1312 + k136) * na13
Component COMPUTE_INaK_INaCa_ICab_IpCa
  ICab = GCab * (V - ECa)
  IpCa = IpCamax * Cai / (KmpCa + Cai)
  VF_over_RT = V / RT_over_F
  sigma = (exp(Nao / 67.3) - 1) / 7
  a1_Na = 1 + 0.1245 * exp((-0.1) * VF_over_RT)
  a2_Na = 0.0365 * sigma * exp((-1.33) * VF_over_RT)
  fNaK = 1 / (a1_Na + a2_Na)
  a1_K = Ko / (Ko + KmKo)
  a2_K = 1 + (KmNai / Nai)^1.5
  INaK = INaKmax * fNaK * a1_K / a2_K
  a1_ncx = exp(eta * VF_over_RT) * Nai^3 * Cao
  a2_ncx = exp((eta - 1) * VF_over_RT) * Nao^3 * Cai
  a3_ncx = 1 + ksat * exp((eta - 1) * VF_over_RT)
  a4_ncx = KmCa + Cao
  a5_ncx = (KmNa^3 + Nao^3) / 5000
  INaCa = kNaCa * (a1_ncx - a2_ncx) / (a4_ncx * a3_ncx * a5_ncx)
Component COMPUTE_Jtrpn_and_BUFFER_SCALE_FACTORS
  dLTRPNCa = kltrpn_plus * Cai * (1 - LTRPNCa) - kltrpn_minus * LTRPNCa
  dHTRPNCa = khtrpn_plus * Cai * (1 - HTRPNCa) - khtrpn_minus * HTRPNCa
  d(LTRPNCa)/dtime = dLTRPNCa
  d(HTRPNCa)/dtime = dHTRPNCa
  Jtrpn = LTRPNtot * dLTRPNCa + HTRPNtot * dHTRPNCa
  beta_SS = 1 / (1 + CMDNtot * KmCMDN / (CaSS + KmCMDN)^2 + EGTAtot * KmEGTA / (CaSS + KmEGTA)^2)
  beta_JSR = 1 / (1 + CSQNtot * KmCSQN / (CaJSR + KmCSQN)^2)
  beta_i = 1 / (1 + CMDNtot * KmCMDN / (Cai + KmCMDN)^2 + EGTAtot * KmEGTA / (Cai + KmEGTA)^2)
Component IKs
  C0ks_C1ks = 0.00795601
  C1ks_O1ks = 0.0396672
  O1ks_O2ks = 0.00767254 * exp(0.0866295 * V)
  O1ks_C1ks = 0.00700807 * exp((-0.149998) * V)
  O2ks_O1ks = 0.00379738 * exp((-0.0142567) * V)
  C1ks_C0ks = 0.216256 * exp((-1.88912e-05) * V)
  d(C0ks)/dtime = (-C0ks_C1ks) * C0ks + C1ks_C0ks * C1ks
  d(C1ks)/dtime = C0ks_C1ks * C0ks - (C1ks_C0ks + C1ks_O1ks) * C1ks + O1ks_C1ks * O1ks
  d(O1ks)/dtime = C1ks_O1ks * C1ks - (O1ks_C1ks + O1ks_O2ks) * O1ks + O2ks_O1ks * O2ks
  d(O2ks)/dtime = O1ks_O2ks * O1ks - O2ks_O1ks * O2ks
Component IKr
  C2H_to_C3H = T_Const_HERG * 0.0260836
  C3H_to_C2H = T_Const_HERG * 0.14833
  C1H_to_C2H = T_Const_HERG * A0_HERG * exp(B0_HERG * V)
  C2H_to_C1H = T_Const_HERG * A1_HERG * exp(B1_HERG * V)
  C3H_to_OH = T_Const_HERG * A2_HERG * exp(B2_HERG * V)
  OH_to_C3H = T_Const_HERG * A3_HERG * exp(B3_HERG * V)
  OH_to_IH = T_Const_HERG * A4_HERG * exp(B4_HERG * V)
  IH_to_OH = T_Const_HERG * A5_HERG * exp(B5_HERG * V)
  C3H_to_IH = T_Const_HERG * A6_HERG * exp(B6_HERG * V)
  IH_to_C3H = OH_to_C3H * IH_to_OH * C3H_to_IH / (C3H_to_OH * OH_to_IH)
  d(C1Herg)/dtime = C2H_to_C1H * C2Herg - C1H_to_C2H * C1Herg
  a1_C2 = C1H_to_C2H * C1Herg + C3H_to_C2H * C3Herg
  a2_C2 = (C2H_to_C1H + C2H_to_C3H) * C2Herg
  d(C2Herg)/dtime = a1_C2 - a2_C2
  a1_C3 = C2H_to_C3H * C2Herg + OH_to_C3H * OHerg + IH_to_C3H * IHerg
  a2_C3 = (C3H_to_IH + C3H_to_OH + C3H_to_C2H) * C3Herg
  d(C3Herg)/dtime = a1_C3 - a2_C3
  a1_O = C3H_to_OH * C3Herg + IH_to_OH * IHerg
  a2_O = (OH_to_C3H + OH_to_IH) * OHerg
  d(OHerg)/dtime = a1_O - a2_O
  a1_I = C3H_to_IH * C3Herg + OH_to_IH * OHerg
  a2_I = (IH_to_C3H + IH_to_OH) * IHerg
  d(IHerg)/dtime = a1_I - a2_I
Component COMPUTE_DERIVATIVES_OF_Kv1_4_CHANNEL_STATES
  alpha_act14 = alphaa0Kv14 * exp(aaKv14 * V)
  beta_act14 = betaa0Kv14 * exp((-baKv14) * V)
  alpha_inact14 = alphai0Kv14
  beta_inact14 = betai0Kv14
  C0Kv14_to_C1Kv14 = 4 * alpha_act14
  C1Kv14_to_C2Kv14 = 3 * alpha_act14
  C2Kv14_to_C3Kv14 = 2 * alpha_act14
  C3Kv14_to_OKv14 = alpha_act14
  CI0Kv14_to_CI1Kv14 = 4 * b1Kv14 * alpha_act14
  CI1Kv14_to_CI2Kv14 = 3 * b2Kv14 * alpha_act14 / b1Kv14
  CI2Kv14_to_CI3Kv14 = 2 * b3Kv14 * alpha_act14 / b2Kv14
  CI3Kv14_to_OIKv14 = b4Kv14 * alpha_act14 / b3Kv14
  C1Kv14_to_C0Kv14 = beta_act14
  C2Kv14_to_C1Kv14 = 2 * beta_act14
  C3Kv14_to_C2Kv14 = 3 * beta_act14
  OKv14_to_C3Kv14 = 4 * beta_act14
  CI1Kv14_to_CI0Kv14 = beta_act14 / f1Kv14
  CI2Kv14_to_CI1Kv14 = 2 * f1Kv14 * beta_act14 / f2Kv14
  CI3Kv14_to_CI2Kv14 = 3 * f2Kv14 * beta_act14 / f3Kv14
  OIKv14_to_CI3Kv14 = 4 * f3Kv14 * beta_act14 / f4Kv14
  C0Kv14_to_CI0Kv14 = beta_inact14
  C1Kv14_to_CI1Kv14 = f1Kv14 * beta_inact14
  C2Kv14_to_CI2Kv14 = f2Kv14 * beta_inact14
  C3Kv14_to_CI3Kv14 = f3Kv14 * beta_inact14
  OKv14_to_OIKv14 = f4Kv14 * beta_inact14
  CI0Kv14_to_C0Kv14 = alpha_inact14
  CI1Kv14_to_C1Kv14 = alpha_inact14 / b1Kv14
  CI2Kv14_to_C2Kv14 = alpha_inact14 / b2Kv14
  CI3Kv14_to_C3Kv14 = alpha_inact14 / b3Kv14
  OIKv14_to_OKv14 = alpha_inact14 / b4Kv14
  a1_C0 = (C0Kv14_to_C1Kv14 + C0Kv14_to_CI0Kv14) * C0Kv14
  a2_C0 = C1Kv14_to_C0Kv14 * C1Kv14 + CI0Kv14_to_C0Kv14 * CI0Kv14
  d(C0Kv14)/dtime = a2_C0 - a1_C0
  a1_C1 = (C1Kv14_to_C2Kv14 + C1Kv14_to_C0Kv14 + C1Kv14_to_CI1Kv14) * C1Kv14
  a2_C1 = C2Kv14_to_C1Kv14 * C2Kv14 + CI1Kv14_to_C1Kv14 * CI1Kv14 + C0Kv14_to_C1Kv14 * C0Kv14
  d(C1Kv14)/dtime = a2_C1 - a1_C1
  a1_C2 = (C2Kv14_to_C3Kv14 + C2Kv14_to_C1Kv14 + C2Kv14_to_CI2Kv14) * C2Kv14
  a2_C2 = C3Kv14_to_C2Kv14 * C3Kv14 + CI2Kv14_to_C2Kv14 * CI2Kv14 + C1Kv14_to_C2Kv14 * C1Kv14
  d(C2Kv14)/dtime = a2_C2 - a1_C2
  a1_C3 = (C3Kv14_to_OKv14 + C3Kv14_to_C2Kv14 + C3Kv14_to_CI3Kv14) * C3Kv14
  a2_C3 = OKv14_to_C3Kv14 * OKv14 + CI3Kv14_to_C3Kv14 * CI3Kv14 + C2Kv14_to_C3Kv14 * C2Kv14
  d(C3Kv14)/dtime = a2_C3 - a1_C3
  a1_O = (OKv14_to_C3Kv14 + OKv14_to_OIKv14) * OKv14
  a2_O = C3Kv14_to_OKv14 * C3Kv14 + OIKv14_to_OKv14 * OIKv14
  d(OKv14)/dtime = a2_O - a1_O
  a1_CI0 = (CI0Kv14_to_C0Kv14 + CI0Kv14_to_CI1Kv14) * CI0Kv14
  a2_CI0 = C0Kv14_to_CI0Kv14 * C0Kv14 + CI1Kv14_to_CI0Kv14 * CI1Kv14
  d(CI0Kv14)/dtime = a2_CI0 - a1_CI0
  a1_CI1 = (CI1Kv14_to_CI2Kv14 + CI1Kv14_to_C1Kv14 + CI1Kv14_to_CI0Kv14) * CI1Kv14
  a2_CI1 = CI2Kv14_to_CI1Kv14 * CI2Kv14 + C1Kv14_to_CI1Kv14 * C1Kv14 + CI0Kv14_to_CI1Kv14 * CI0Kv14
  d(CI1Kv14)/dtime = a2_CI1 - a1_CI1
  a1_CI2 = (CI2Kv14_to_CI3Kv14 + CI2Kv14_to_C2Kv14 + CI2Kv14_to_CI1Kv14) * CI2Kv14
  a2_CI2 = CI3Kv14_to_CI2Kv14 * CI3Kv14 + C2Kv14_to_CI2Kv14 * C2Kv14 + CI1Kv14_to_CI2Kv14 * CI1Kv14
  d(CI2Kv14)/dtime = a2_CI2 - a1_CI2
  a1_CI3 = (CI3Kv14_to_OIKv14 + CI3Kv14_to_C3Kv14 + CI3Kv14_to_CI2Kv14) * CI3Kv14
  a2_CI3 = OIKv14_to_CI3Kv14 * OIKv14 + C3Kv14_to_CI3Kv14 * C3Kv14 + CI2Kv14_to_CI3Kv14 * CI2Kv14
  d(CI3Kv14)/dtime = a2_CI3 - a1_CI3
  a1_OI = (OIKv14_to_OKv14 + OIKv14_to_CI3Kv14) * OIKv14
  a2_OI = OKv14_to_OIKv14 * OKv14 + CI3Kv14_to_OIKv14 * CI3Kv14
  d(OIKv14)/dtime = a2_OI - a1_OI
Component COMPUTE_DERIVATIVES_OF_RyR_RECEPTOR_STATES
  dC1_RyR = (-kaplus) * (CaSS * 1000)^ncoop * C1_RyR + kaminus * O1_RyR
  dO2_RyR = kbplus * (CaSS * 1000)^mcoop * O1_RyR - kbminus * O2_RyR
  dC2_RyR = kcplus * O1_RyR - kcminus * C2_RyR
  dO1_RyR = -(dC1_RyR + dO2_RyR + dC2_RyR)
  d(C1_RyR)/dtime = dC1_RyR
  d(O2_RyR)/dtime = dO2_RyR
  d(C2_RyR)/dtime = dC2_RyR
  d(O1_RyR)/dtime = dO1_RyR
Component COMPUTE_INa_IKr_IKs_Ito1_IK1_INab_IKp
  PKv14 = (1 - Kv43Frac) * KvScale * 4.2986e-07
  GKv43 = Kv43Frac * KvScale * 0.1
  INa = GNa * (na6 + na7) * (V - ENa)
  fKo = sqrt(Ko / 4)
  IKr = GKr * fKo * OHerg * (V - EK)
  IKs = GKs * (O1ks + O2ks) * (V - EK)
  IKv43 = GKv43 * OKv43 * (V - EK)
  VF_over_RT = V / RT_over_F
  VFsq_over_RT = 1000 * Faraday * VF_over_RT
  a1_K = Ki * exp(VF_over_RT) - Ko
  a2 = exp(VF_over_RT) - 1
  IKv14_K = PKv14 * OKv14 * VFsq_over_RT * a1_K / a2
  a1_Na = Nai * exp(VF_over_RT) - Nao
  IKv14_Na = 0.02 * PKv14 * OKv14 * VFsq_over_RT * a1_Na / a2
  IKv14 = IKv14_K + IKv14_Na
  Ito1 = IKv43 + IKv14
  K1_inf = 1 / (0.94 + exp(1.26 / RT_over_F * (V - EK)))
  IK1 = GK1 * sqrt(Ko / 1) * K1_inf * (V - EK)
  INab = GNab * (V - ENa)
Component I_stimulus
  past = floor(time / stim_period) * stim_period
  i_Stim = {stim_amplitude if time - past >= stim_offset and time - past <= stim_offset + stim_duration; otherwise 0}
Component COMPUTE_DERIVATIVES_OF_Kv4_3_CHANNEL_STATES
  alpha_act43 = alphaa0Kv43 * exp(aaKv43 * V)
  beta_act43 = betaa0Kv43 * exp((-baKv43) * V)
  alpha_inact43 = alphai0Kv43 * exp((-aiKv43) * V)
  beta_inact43 = betai0Kv43 * exp(biKv43 * V)
  C0Kv43_to_C1Kv43 = 4 * alpha_act43
  C1Kv43_to_C2Kv43 = 3 * alpha_act43
  C2Kv43_to_C3Kv43 = 2 * alpha_act43
  C3Kv43_to_OKv43 = alpha_act43
  CI0Kv43_to_CI1Kv43 = 4 * b1Kv43 * alpha_act43
  CI1Kv43_to_CI2Kv43 = 3 * b2Kv43 * alpha_act43 / b1Kv43
  CI2Kv43_to_CI3Kv43 = 2 * b3Kv43 * alpha_act43 / b2Kv43
  CI3Kv43_to_OIKv43 = b4Kv43 * alpha_act43 / b3Kv43
  C1Kv43_to_C0Kv43 = beta_act43
  C2Kv43_to_C1Kv43 = 2 * beta_act43
  C3Kv43_to_C2Kv43 = 3 * beta_act43
  OKv43_to_C3Kv43 = 4 * beta_act43
  CI1Kv43_to_CI0Kv43 = beta_act43 / f1Kv43
  CI2Kv43_to_CI1Kv43 = 2 * f1Kv43 * beta_act43 / f2Kv43
  CI3Kv43_to_CI2Kv43 = 3 * f2Kv43 * beta_act43 / f3Kv43
  OIKv43_to_CI3Kv43 = 4 * f3Kv43 * beta_act43 / f4Kv43
  C0Kv43_to_CI0Kv43 = beta_inact43
  C1Kv43_to_CI1Kv43 = f1Kv43 * beta_inact43
  C2Kv43_to_CI2Kv43 = f2Kv43 * beta_inact43
  C3Kv43_to_CI3Kv43 = f3Kv43 * beta_inact43
  OKv43_to_OIKv43 = f4Kv43 * beta_inact43
  CI0Kv43_to_C0Kv43 = alpha_inact43
  CI1Kv43_to_C1Kv43 = alpha_inact43 / b1Kv43
  CI2Kv43_to_C2Kv43 = alpha_inact43 / b2Kv43
  CI3Kv43_to_C3Kv43 = alpha_inact43 / b3Kv43
  OIKv43_to_OKv43 = alpha_inact43 / b4Kv43
  a1_C043 = (C0Kv43_to_C1Kv43 + C0Kv43_to_CI0Kv43) * C0Kv43
  a2_C043 = C1Kv43_to_C0Kv43 * C1Kv43 + CI0Kv43_to_C0Kv43 * CI0Kv43
  d(C0Kv43)/dtime = a2_C043 - a1_C043
  a1_C143 = (C1Kv43_to_C2Kv43 + C1Kv43_to_C0Kv43 + C1Kv43_to_CI1Kv43) * C1Kv43
  a2_C143 = C2Kv43_to_C1Kv43 * C2Kv43 + CI1Kv43_to_C1Kv43 * CI1Kv43 + C0Kv43_to_C1Kv43 * C0Kv43
  d(C1Kv43)/dtime = a2_C143 - a1_C143
  a1_C243 = (C2Kv43_to_C3Kv43 + C2Kv43_to_C1Kv43 + C2Kv43_to_CI2Kv43) * C2Kv43
  a2_C243 = C3Kv43_to_C2Kv43 * C3Kv43 + CI2Kv43_to_C2Kv43 * CI2Kv43 + C1Kv43_to_C2Kv43 * C1Kv43
  d(C2Kv43)/dtime = a2_C243 - a1_C243
  a1_C343 = (C3Kv43_to_OKv43 + C3Kv43_to_C2Kv43 + C3Kv43_to_CI3Kv43) * C3Kv43
  a2_C343 = OKv43_to_C3Kv43 * OKv43 + CI3Kv43_to_C3Kv43 * CI3Kv43 + C2Kv43_to_C3Kv43 * C2Kv43
  d(C3Kv43)/dtime = a2_C343 - a1_C343
  a1_O43 = (OKv43_to_C3Kv43 + OKv43_to_OIKv43) * OKv43
  a2_O43 = C3Kv43_to_OKv43 * C3Kv43 + OIKv43_to_OKv43 * OIKv43
  d(OKv43)/dtime = a2_O43 - a1_O43
  a1_I043 = (CI0Kv43_to_C0Kv43 + CI0Kv43_to_CI1Kv43) * CI0Kv43
  a2_I043 = C0Kv43_to_CI0Kv43 * C0Kv43 + CI1Kv43_to_CI0Kv43 * CI1Kv43
  d(CI0Kv43)/dtime = a2_I043 - a1_I043
  a1_I143 = (CI1Kv43_to_CI2Kv43 + CI1Kv43_to_C1Kv43 + CI1Kv43_to_CI0Kv43) * CI1Kv43
  a2_I143 = CI2Kv43_to_CI1Kv43 * CI2Kv43 + C1Kv43_to_CI1Kv43 * C1Kv43 + CI0Kv43_to_CI1Kv43 * CI0Kv43
  d(CI1Kv43)/dtime = a2_I143 - a1_I143
  a1_I243 = (CI2Kv43_to_CI3Kv43 + CI2Kv43_to_C2Kv43 + CI2Kv43_to_CI1Kv43) * CI2Kv43
  a2_I243 = CI3Kv43_to_CI2Kv43 * CI3Kv43 + C2Kv43_to_CI2Kv43 * C2Kv43 + CI1Kv43_to_CI2Kv43 * CI1Kv43
  d(CI2Kv43)/dtime = a2_I243 - a1_I243
  a1_I343 = (CI3Kv43_to_OIKv43 + CI3Kv43_to_C3Kv43 + CI3Kv43_to_CI2Kv43) * CI3Kv43
  a2_I343 = OIKv43_to_CI3Kv43 * OIKv43 + C3Kv43_to_CI3Kv43 * C3Kv43 + CI2Kv43_to_CI3Kv43 * CI2Kv43
  d(CI3Kv43)/dtime = a2_I343 - a1_I343
  a1_OI43 = (OIKv43_to_OKv43 + OIKv43_to_CI3Kv43) * OIKv43
  a2_OI43 = OKv43_to_OIKv43 * OKv43 + CI3Kv43_to_OIKv43 * CI3Kv43
  d(OIKv43)/dtime = a2_OI43 - a1_OI43
Component COMPUTE_INTRACELLULAR_CALCIUM_FLUXES
  fb = (Cai / Kfb)^Nfb
  rb = (CaNSR / Krb)^Nrb
  Jup = KSR * (vmaxf * fb - vmaxr * rb) / (1 + fb + rb)
  Jrel = v1 * (O1_RyR + O2_RyR) * (CaJSR - CaSS)
  Jtr = (CaNSR - CaJSR) / tautr
  Jxfer = (CaSS - Cai) / tauxfer

This is A computational model of the human left-ventricular epicardial myocyte (CellML model).

Publication: PMID 15345532

This CellML model runs in OpenCell and COR to reproduce the published results. The units have been checked and they are consistent.
ABSTRACT: A computational model of the human left-ventricular epicardial myocyte is presented. Models of each of the major ionic currents present in these cells are formulated and validated using experimental data obtained from studies of recombinant human ion channels and/or whole-cell recording from single myocytes isolated from human left-ventricular subepicardium. Continuous-time Markov chain models for the gating of the fast Na(+) current, transient outward current, rapid component of the delayed rectifier current, and the L-type calcium current are modified to represent human data at physiological temperature. A new model for the gating of the slow component of the delayed rectifier current is formulated and validated against experimental data. Properties of calcium handling and exchanger currents are altered to appropriately represent the dynamics of intracellular ion concentrations. The model is able to both reproduce and predict a wide range of behaviors observed experimentally including action potential morphology, ionic currents, intracellular calcium transients, frequency dependence of action-potential duration, Ca(2+)-frequency relations, and extrasystolic restitution/post-extrasystolic potentiation. The model therefore serves as a useful tool for investigating mechanisms of arrhythmia and consequences of drug-channel interactions in the human left-ventricular myocyte.
The original paper reference is cited below:
A computational model of the human left-ventricular epicardial myocyte, Vivek Iyer, Reza Mazhari and Raimond L. Winslow, 2004, Biophysical Journal , 87, 1507-1525. PubMed ID: 15345532